Alanine, aspartate and glutamate metabolism - Dolosigranulum pigrum in Dolosigranulum pigrum
Subsystem of iDPM21RW: Model of Dolosigranulum pigrum 83VPs KB5 (BioModels MODEL2012220003), a genome-scale metabolic model of Dolosigranulum pigrum. It holds 12 reactions and 11 genes.

- H2O + NADP+ + Succinic semialdehyde => 2 H+ + NADPH + Succinate in the cytosol. Succinate-semialdehyde dehydrogenase (NADP) (EC 1.2.1.79, 1.2.1.16), encoded by WP_143333377.1.
- N6-(1,2-Dicarboxyethyl)-AMP <=> AMP + Fumarate in the cytosol. Adenylsuccinate lyase (EC 4.3.2.2), encoded by WP_143332966.1.
- L-Aspartate + GTP + IMP => N6-(1,2-Dicarboxyethyl)-AMP + GDP + 2 H+ + Phosphate in the cytosol. Adenylosuccinate synthase (EC 6.3.4.4), encoded by WP_143333742.1.
- L-Alanine + H2O + NAD+ => H+ + NADH + Ammonium + Pyruvate in the cytosol. L-alanine dehydrogenase (EC 1.4.1.1), encoded by WP_143333617.1.
- L-Alanine + Oxaloacetate <=> L-Aspartate + Pyruvate in the cytosol. E L-alanine-alpha-keto acid aminotransferase (EC 2.6.1.12), no gene assigned.
- L-Aspartate + ATP + L-Glutamine + H2O => AMP + L-Asparagine + L-Glutamate + H+ + Diphosphate in the cytosol. Asparagine synthase (glutamine-hydrolysing) (EC 6.3.5.4), encoded by WP_143333465.1.
- L-Asparagine + H2O => L-Aspartate + Ammonium in the cytosol. L-asparaginase (EC 3.5.5.4, 3.5.1.38, 3.5.1.1), encoded by WP_112779495.1 or WP_143333900.1.
- L-Aspartate + H+ => L-Alanine + CO2 in the cytosol. Aspartate 4-decarboxylase (EC 4.1.1.12), encoded by WP_111973703.1.
- L-Aspartate + Carbamoyl phosphate => N-Carbamoyl-L-aspartate + H+ + Phosphate in the cytosol. Aspartate carbamoyltransferase (EC 2.1.3.2), encoded by WP_111950788.1.
- ATP + L-Glutamate + Ammonium => ADP + L-Glutamine + H+ + Phosphate in the cytosol. Glutamine synthetase (EC 6.3.1.2), encoded by WP_111951993.1.
- L-Glutamine + H2O + 5-Phospho-alpha-D-ribose 1-diphosphate => L-Glutamate + Diphosphate + 5-Phospho-beta-D-ribosylamine in the cytosol. Glutamine phosphoribosyldiphosphate amidotransferase (EC 2.4.2.14), no gene assigned.
- L-Glutamate + H2O + NADP+ <=> 2-Oxoglutarate + H+ + NADPH + Ammonium in the cytosol. Glutamate dehydrogenase (NADP) (EC 1.4.1.4, 1.4.1.13, 1.4.1.3), encoded by WP_143333535.1.

Genes: WP_143332966.1, WP_143333742.1, WP_143333617.1, WP_112779495.1, WP_143333900.1, WP_143333465.1, WP_111973703.1, WP_111950788.1, WP_111951993.1, WP_143333535.1, WP_143333377.1